EC 4.4.1.13: cysteine-S-conjugate beta-lyase (BRENDA) (part 2 of 5)
Reaction: an L-cysteine-S-conjugate + H2O = a thiol + NH3 + pyruvate

Giovanelli, J.; Owens, L.D.; Mudd, S.H. beta-Cystathionase. In vivo inactivation by rhizobitoxine and role of the enzyme in methionine biosynthesis in corn seedlings (1972), Plant Physiol., 51, 492-503.
Organisms: Salmonella enterica subsp. enterica serovar Typhimurium, Spinacia oleracea, Zea mays
Substrates and products: L-cystathionine + H2O -> L-homocysteine + NH3 + pyruvate [Salmonella enterica subsp. enterica serovar Typhimurium, Spinacia oleracea, Zea mays]
Inhibitors (-): rhizobitoxine [Salmonella enterica subsp. enterica serovar Typhimurium]; rhizobitoxine (in vivo inactivation) [Spinacia oleracea, Zea mays]
Source tissue: leaf [Spinacia oleracea, Zea mays]

Giovanelli, J.; Mudd, S.H. Transsulfuration in higher plants. Partial purification and properties of beta-cystathionase of spinach (1971), Biochim. Biophys. Acta, 227, 654-670.
Organisms: Spinacia oleracea
Substrates and products: L-cystathionine + H2O -> L-homocysteine + NH3 + pyruvate; L-djenkolate + H2O -> pyruvate; mixed disulfide of L-cysteine and L-homocysteine + H2O -> ?
Cofactors: pyridoxal 5'-phosphate
Activators (+): pyridoxal (is 23% as effective as pyridoxal 5'-phosphate)
Inhibitors (-): 5,5'-dithiobis(2-nitrobenzoic acid) (irreversible); Beta-cyanoalanine; Cys (competitive with L-cystathionine); NEM (irreversible)
KM: 0.13 mM for L-cystathionine; 0.25 mM for L-djenkolate
Specific activity: 0.111 µmol/min/mg
Source tissue: leaf
pH optimum: 8.6 (Tris-HCl buffer); 8.8 (potassium borate buffer)
Purification: partial

Owens, L.D.; Guggenheim, S.; Hilton, J.L. Rhizobium-synthesized phytototoxin: an inhibitor of beta-cystathionase in Salmonella typhimurium (1968), Biochim. Biophys. Acta, 158, 219-225.
Organisms: Salmonella enterica subsp. enterica serovar Typhimurium
Substrates and products: L-cystathionine + H2O -> L-homocysteine + NH3 + pyruvate
Inhibitors (-): rhizobitoxine (complete inhibition at 0.001 mM)

Flavin, M.; Slaughter, C. Cystathionine cleavage enzymes of Neurospora (1964), J. Biol. Chem., 239, 2212-2219.
Organisms: Neurospora crassa
Substrates and products: L-cystathionine + H2O -> L-homocysteine + NH3 + pyruvate
Cofactors: pyridoxal 5'-phosphate (required as cofactor)
Inhibitors (-): aromatic disulfide

Laber, B.; Clausen, T.; Huber, R.; Messerschmidt, A.; Egner, U.; Muller-Fahrnow, A.; Pohlenz, H.D. Cloning, purification, and crystallization of Escherichia coli cystathionine beta-lyase (1996), FEBS Lett., 379, 94-96.
Organisms: Escherichia coli
Substrates and products: L-cystathionine + H2O -> L-homocysteine + NH3 + pyruvate
Cloning: construction of an overproducing strain of Escherichia coli

Giovanelli, J.; Owens, L.D.; Mudd, H. Mechanism of inhibition of spinach beta-cystathionase by rhizobitoxine (1971), Biochim. Biophys. Acta, 227, 671-684.
Organisms: Spinacia oleracea
Substrates and products: L-cystathionine + H2O -> L-homocysteine + NH3 + pyruvate
Inhibitors (-): Beta-cyanoalanine; rhizobitoxine (reactivation by incubation with pyridoxal 5'-phosphate, the substrates cystathionine and djenkolate, as well as the competitive inhibitor beta-cyanoalanine protects)

McCluskey, T.J.; Scarf, A.R.; Anderson, J.W. Enzyme catalysed alpha,beta-elimination of selenocystathionine and selenocystine and their sulphur isologues by plant extracts (1986), Phytochemistry, 25, 2063-2068.
Organisms: Astragalus sinicus, Pisum sativum, Spinacia oleracea
Substrates and products: L-cystathionine + H2O -> L-homocysteine + NH3 + pyruvate [Spinacia oleracea, Pisum sativum, Astragalus sinicus]; L-cystine + H2O -> L-thiocysteine + pyruvate + NH3 [Spinacia oleracea, Pisum sativum, Astragalus sinicus]; L-djenkolate + H2O -> pyruvate [Spinacia oleracea, Pisum sativum, Astragalus sinicus]; L-selenocystathionine + H2O -> ? [Spinacia oleracea, Pisum sativum, Astragalus sinicus]
Inhibitors (-): Beta-cyanoalanine (competitive) [Astragalus sinicus, Pisum sativum, Spinacia oleracea]; iodoacetate [Pisum sativum]; NEM [Pisum sativum, Spinacia oleracea]
KM: 0.2 mM for L-djenkolate [Spinacia oleracea]; 0.35 mM for L-selenocystathionine [Spinacia oleracea]; 0.48 mM for L-cystathionine [Spinacia oleracea]; 5.4 mM for L-cystine [Spinacia oleracea]
Specific activity: 0.0091 µmol/min/mg [Pisum sativum]

Droux, M.; Ravanel, S.; Douce, R. Methionine biosynthesis in higher plants. II. Purification and characterization of cystathionine beta-lyase from spinach chloroplasts (1995), Arch. Biochem. Biophys., 316, 585-595.
Organisms: Spinacia oleracea
Protein: a cytosolic and a chloroplastic isoenzyme
Natural substrates and products: cystathionine + H2O -> ?
Substrates and products: L-cystathionine + H2O -> L-homocysteine + NH3 + pyruvate; L-djenkolate + H2O -> pyruvate
Inhibitors (-): DL-propargylglycine (no inhibition); L-alpha-(2-aminoethoxyvinyl)glycine
KM: 0.15 mM for L-cystathionine (chloroplastic isoenzyme); 0.34 mM for L-djenkolate (chloroplastic isoenzyme)
Localisation: chloroplast; cytosol
Source tissue: leaf
Subunits: tetramer (4 * 44000, chloroplastic isoenzyme, SDS-PAGE)
Molecular weight: 44000 Da (4 * 44000, chloroplastic isoenzyme, SDS-PAGE); 170000 Da (chloroplastic isoenzyme, gel filtration)
pH optimum: 8.3-9 (with L-cystathionine or L-djenkolate as substrate)
pH range: 7.5-9 (pH 7.5: about 20% of maximal activity, pH 7.5-9.0: optimum)
Purification: chloroplastic isoenzyme

Clausen, T.; Huber, R.; Messerschmidt, A.; Pohlenz, H.D.; Laber, B. Slow-binding inhibition of Escherichia coli cystathionine beta-lyase by L-aminoethoxyvinylglycine: a kinetic and x-ray study (1997), Biochemistry, 36, 12633-12643.
Organisms: Escherichia coli
Protein: metC (P06721)
Substrates and products: L-cystathionine + H2O -> L-homocysteine + NH3 + pyruvate
Inhibitors (-): L-aminoethoxyvinylglycine (time-dependent slow-binding, one-step mechanism)

Wallsgrove, R.M.; Lea, P.J.; Miflin, B.J. Intracellular localization of aspartate kinase and the enzymes of threonine and methionine biosynthesis in green leaves (1983), Plant Physiol., 71, 780-784.
Organisms: Hordeum vulgare, Pisum sativum
Substrates and products: L-cystathionine + H2O -> L-homocysteine + NH3 + pyruvate [Hordeum vulgare, Pisum sativum]
Localisation: chloroplast (50% of the total activity is associated with the chloroplast) [Hordeum vulgare, Pisum sativum]
Source tissue: leaf [Hordeum vulgare, Pisum sativum]

Morinaga, Y.; Tani, Y.; Yamada, H. Biosynthesis of homocysteine in a facultative methylotroph, Pseudomonas FM518 (1983), Agric. Biol. Chem., 47, 2855-2860.
Organisms: Pseudomonas sp., Pseudomonas sp. FM518
Protein: FM518 [Pseudomonas sp., Pseudomonas sp. FM518]
Substrates and products: L-cystathionine + H2O -> L-homocysteine + NH3 + pyruvate [Pseudomonas sp., Pseudomonas sp. FM518]
Cofactors: pyridoxal 5'-phosphate (required as cofactor) [Pseudomonas sp.]
Inhibitors (-): L-Met (competitive) [Pseudomonas sp.]; S-adenosylmethionine (weak) [Pseudomonas sp.]

Michaeli, S.; Ron, E.Z. The metC gene in Escherichia coli K-12: isolation and studies of relatedness in Enterobacteriaceae (1984), FEMS Microbiol. Lett., 22, 31-35.
Organisms: Escherichia coli
Protein: K-12; a transducing phage lambda carrying the structural gene for beta-cystathionase
Substrates and products: L-cystathionine + H2O -> L-homocysteine + NH3 + pyruvate
Cloning: recloning of the gene from a transducing phage lambda carrying the structural gene for beta-cystathionase

Burnell, J.N. Sulfate assimilation in C4 plants. Intercellular and intracellular location of ATP sulfurylase, cysteine synthase, and cystathionine beta-lyase in maize leaves (1984), Plant Physiol., 75, 873-875.
Organisms: Zea mays
Substrates and products: L-cystathionine + H2O -> L-homocysteine + NH3 + pyruvate
Localisation: chloroplast (from mesophyll and bundle sheet)
Source tissue: leaf

Belfaiza, J.; Parsot, C.; Martel, A.; Bouthier de la Tour, C.; Margarita, D.; Cohen, G.N.; Saint-Girons, I. Evolution in biosynthetic pathways: two enzymes catalyzing consecutive steps in methionine biosynthesis originate from a common ancestor and possess a similar regulatory region (1986), Proc. Natl. Acad. Sci. USA, 83, 867-871.
Organisms: Escherichia coli
Protein: K-12
Substrates and products: L-cystathionine + H2O -> L-homocysteine + NH3 + pyruvate
Specific activity: 248 µmol/min/mg
Cloning: the deduced amino acid sequence of beta-cystathionase shows extensive homology with that of cystathionine gamma-synthase

Martel, A.; Bouthier de la Tour, C.; le Goffic, F. Pyridoxal 5 phosphate binding site of Escherichia coli beta cystathionase and cystathionine gamma synthase comparison of their sequences (1987), Biochem. Biophys. Res. Commun., 147, 565-571.
Organisms: Escherichia coli
Substrates and products: L-cystathionine + H2O -> L-homocysteine + NH3 + pyruvate
Cofactors: pyridoxal 5'-phosphate (the pyridoxal 5'-phosphate binding site shows the tripeptide sequence Thr-Lys(Pxy)-Tyr in their structure)

Park, Y.M.; Stauffer, G.V. Cloning and characterization of the metC gene from Salmonella typhimurium LT2 (1987), Gene, 60, 291-297.
Organisms: Salmonella enterica subsp. enterica serovar Typhimurium
Protein: LT2
Substrates and products: L-cystathionine + H2O -> L-homocysteine + NH3 + pyruvate

Sakata, T.; Hiroishi, S.; Kadota, H. Occurrence of two types of cystathionine beta-cleavage enzyme in Bacillus subtilis (1972), Agric. Biol. Chem., 36, 333-335.
Organisms: Bacillus subtilis
Substrates and products: L-cystathionine + H2O -> L-homocysteine + NH3 + pyruvate; L-cysteine + H2O -> ?; L-cystine + H2O -> L-thiocysteine + pyruvate + NH3; L-djenkolate + H2O -> pyruvate; two types of cystathionine beta-cleavage enzyme
Molecular weight: 80000 Da (gel filtration)

Ravanel, S.; Job, D.; Douce, R. Purification and properties of cystathionine beta-lyase from Arabidopsis thaliana overexpressed in Escherichia coli (1996), Biochem. J., 320, 383-392.
Organisms: Arabidopsis thaliana
Protein: var. columbia
Natural substrates and products: cystathionine + H2O -> ? (enzyme is involved in methionine biosynthesis)
Substrates and products: L-cystathionine + H2O -> L-homocysteine + NH3 + pyruvate; L-djenkolate + H2O -> pyruvate
Cofactors: pyridoxal 5'-phosphate (each subunit of the tetramer is associated with one molecule of pyridoxal 5'-phosphate. Schiff-base formation between the cofactor and the holoenzyme occurs at Lys278)
Inhibitors (-): aminoethoxyvinylglycine (irreversible); iodoacetamide; L-alpha-(2-aminoethoxyvinyl)glycine; NEM; rhizobitoxine
Specific activity: 24.5 µmol/min/mg
Subunits: tetramer (4 * 46000, SDS-PAGE)
Molecular weight: 46000 Da (4 * 46000, SDS-PAGE); 170000 Da (gel filtration)
pH optimum: 8.5
Temperature optimum: 60 °C
Temperature range: 60-90 °C (60°C: optimum, 90°C: 17% of maximal activity)
Thermal stability: 60 °C (15 min, 90% loss of activity)
Storage: -80°C, stable for several months
Cloning: overexpression in Escherichia coli

Turner, W.L.; Pallett, K.E.; Lea, P.J. Cystathionine beta-lyase from Echinochloa colonum tissue culture (1998), Phytochemistry, 47, 189-196.
Organisms: Echinochloa colona
Natural substrates and products: cystathionine + H2O -> ? (the second enzyme unique to methionine biosynthesis)
Substrates and products: L-cystathionine + H2O -> L-homocysteine + NH3 + pyruvate; L-djenkolate + H2O -> pyruvate
Inhibitors (-): aminoethoxyvinylglycine
Specific activity: 11.9 µmol/min/mg
Source tissue: cell culture; leaf; root
Subunits: tetramer (4 * 43000, SDS-PAGE)
Molecular weight: 43000 Da (4 * 43000, SDS-PAGE)
Storage: -80°C, 25 mM Tris-HCl, pH 7.8, 30 mM KCl, 1 mM DTT, 0.5 mM EDTA, 5% ethanediol, less than 5% loss of activity

Clausen, T.; Huber, R.; Laber, B.; Pohlenz, H.D.; Messerschmidt, A. Crystal structure of the pyridoxal-5 -phosphate dependent cystathionine beta-lyase from Escherichia coli at 1.83 A (1996), J. Mol. Biol., 262, 202-224.
Organisms: Escherichia coli
Substrates and products: L-cystathionine + H2O -> L-homocysteine + NH3 + pyruvate
Cofactors: pyridoxal 5'-phosphate (required as cofactor)
Inhibitors (-): 3,3,3,-trifluoroalanine

Gentry-Weeks, C.R.; Keith, J.M.; Thompson, J. Toxicity of Bordetella avium beta-cystathionase toward MC3T3-E1 osteogenic cells (1993), J. Biol. Chem., 268, 7298-7314.
Organisms: Bordetella avium
Substrates and products: D-Cys + H2O -> ?; L-cystathionine + H2O -> L-homocysteine + NH3 + pyruvate; L-cystine + H2O -> L-thiocysteine + pyruvate + NH3; L-djenkolate + H2O -> pyruvate; lanthionine + H2O -> L-cysteine + NH3 + pyruvate; osteotoxin is lethal for MC3T3-E1 osteogenic cells, fetal bovine trabecular cells, UMR106-01(BSP) rat osteosarcoma cells and embryonic bovine tracheal cells. The cytotoxicity can be attributed to: 1. beta-cystathionase-catalyzed cleavage of L-cystine in the medium and formation of reactive sulfane-containing derivatives, 2. Transfer of sulfane sulfur to metabolically sensitive or structurally important proteins in the osteogenic cells; S-(2-aminoethyl)-L-Cys + H2O -> ?; S-methyl-L-Cys + H2O -> ?
Cofactors: pyridoxal 5'-phosphate (each subunit of the dimer contains one molecule of pyridoxal 5'-phosphate)
Inhibitors (-): DTT (10 mM, 19% inhibition); hydroxylamine (1 mM, 92% inhibition); iodoacetamide (10 mM, 61% inhibition); iodoacetate (10 mM, 25% inhibition); KCN (1 mM, 84% inhibition); L-canaline (1 mM, 67% inhibition, 10 mM complete inhibition); NEM (1 mM, 94% inhibition); p-hydroxymercuribenzoate (1 mM, 92% inhibition)
KM: 0.033 mM for L-djenkolate; 0.07 mM for L-cystathionine; 0.104 mM for Lanthionine; 0.47 mM for S-(2-aminoethyl)-L-Cys; 0.67 mM for S-methyl-L-Cys; 5.3 mM for D-Cys
Subunits: dimer (2 * 41000, SDS-PAGE); dimer (2 * 42606, calculation from nucleotide sequence)
Molecular weight: 41000 Da (2 * 41000, SDS-PAGE); 42606 Da (2 * 42606, calculation from nucleotide sequence); 80000 Da (gel filtration)
pH optimum: 8-9
Thermal stability: 20 °C (room temperature, t1/2: 24 min); 25-40 °C (stable, rapid decline in activity above 40°C)
Stability: no decrease in activity after repeated freezing, -20°C, and thawing
Storage: -20°C, stable for 6 months
Cloning: expression in Escherichia coli

Gentry-Weeks, C.R.; Spokes, J.; Thompson, J. beta-Cystathionase from Bordetella avium. Role(s) of lysine 214 and cysteine residues in activity and cytotoxicity (1995), J. Biol. Chem., 270, 7695-7702.
Organisms: Bordetella avium
Substrates and products: L-cystathionine + H2O -> L-homocysteine + NH3 + pyruvate; L-cystine + H2O -> L-thiocysteine + pyruvate + NH3
Cofactors: pyridoxal 5'-phosphate
Inhibitors (-): NEM
Variants: C117G (inactive protein, pyridoxal 5'-phosphate is not detectable in the mutant protein, enhanced susceptibility to chymotrypsin digestion); C279 (activity is comparable with that of the native enzyme); C309A (inactive protein, pyridoxal 5'-phosphate is not detectable in the mutant protein, enhanced susceptibility to chymotrypsin digestion); C88A (activity is comparable with that of the native enzyme)

Clausen, T.; Laber, B.; Messerschmidt, A. Mode of action of cystathionine beta-lyase (1997), Biol. Chem., 378, 321-326.
Organisms: Escherichia coli
Reaction and mechanism: L-cystathionine + H2O = L-homocysteine + pyruvate + NH3 (mechanism)
Natural substrates and products: cystathionine + H2O -> ? (enzyme is involved in methionine biosynthesis)
Substrates and products: L-cystathionine + H2O -> L-homocysteine + NH3 + pyruvate
Cofactors: pyridoxal 5'-phosphate (required as cofactor)

Staton, A.L.; Mazelis, M. The C-S lyases of higher plants: homogeneous beta-cystathionase of spinach leaves (1991), Arch. Biochem. Biophys., 290, 46-50.
Organisms: Spinacia oleracea
Substrates and products: L-cystathionine + H2O -> L-homocysteine + NH3 + pyruvate; L-cystine + H2O -> L-thiocysteine + pyruvate + NH3 (17% of the activity with L-cystathionine); L-djenkolate + H2O -> pyruvate (126% of the activity with L-cystathionine)
Cofactors: pyridoxal 5'-phosphate (required as cofactor)
KM: 0.3 mM for L-cystathionine; 0.35 mM for L-djenkolate
Specific activity: 1.226 µmol/min/mg
Source tissue: leaf
Post-translational modification: no modification (enzyme is not a glycoprotein)
Subunits: tetramer (4 * 53000, SDS-PAGE)
Molecular weight: 53000 Da (4 * 53000, SDS-PAGE); 210000 Da (gel filtration)
pH optimum: 8.6-8.7
Stability: inactivated by repeated freezing and thawing
Storage: -10°C, stable for 1 month

Tsai, M.D.; Weaver, J.; Floss, H.G.; Conn, E.E.; Creveling, R.K.; Mazelis, M. Stereochemistry of the beta-cyanoalanine synthetase and S-alkylcysteine lyase reactions (1978), Arch. Biochem. Biophys., 190, 553-559.
Organisms: Vachellia farnesiana
Reaction and mechanism: an L-cysteine-S-conjugate + H2O = a thiol + NH3 + pyruvate stereochemistry

Cooper, A.J.; Bruschi, S.A.; Conway, M.; Hutson, S.M. Human mitochondrial and cytosolic branched-chain aminotransferases are cysteine S-conjugate beta-lyases, but turnover leads to inactivation (2003), Biochem. Pharmacol., 65, 181-192.
Organisms: Homo sapiens
Protein: enzymic activity of branched-chain aminotransferases
Reaction and mechanism: an L-cysteine-S-conjugate + H2O = a thiol + NH3 + pyruvate (with an amino acid containing a good leaving group in the beta position, beta-elemination is greatly favoured over transamination)
Substrates and products: beta-chloro-L-alanine -> ?; L-leucine + alpha-ketoglutarate -> ?; S-(1,1,2,2-tetrafluoroethyl)-L-cysteine -> ?; S-(2-chloro-1,1,2-trifluoroethyl)-L-cysteine -> ?; S-(E-1,2-Dichlorovinyl)-L-cysteine -> ?
KM: 0.6 mM for beta-chloro-L-alanine; 8.4 mM for S-(1,1,2,2-tetrafluoroethyl)-L-cysteine (23°C, pH 7.4)
Localisation: cytosol; mitochondrion

Commandeur, J.N.; Andreadou, I.; Rooseboom, M.; Out, M.; de Leur, L.J.; Groot, E.; Vermeulen, N.P. Bioactivation of selenocysteine Se-conjugates by a highly purified rat renal cysteine conjugate beta-lyase/glutamine transaminase K (2000), J. Pharmacol. Exp. Ther., 294, 753-761.
Organisms: Rattus norvegicus
Substrates and products: kinetic analyses and comparison of beta-elimination reaction and transamination reaction for differentially substituted cysteine-S-conjugates and selenocysteine Se-conjugates; S-(1,1,2,2-tetrafluoroethyl)-L-cysteine -> ?; S-(2-chloro-1,1,2-trifluoroethyl)-L-cysteine -> ?; Se-(4-methylbenzyl)-L-selenocysteine -> ?; Se-(allyl)-L-selenocysteine -> ?; Se-(isopropyl)-L-selenocysteine -> ?; Se-(phenyl)-L-selenocysteine -> ?
KM: kinetic parameters for differentially substituted cysteine-S-conjugates and selenocysteine Se-conjugates
Localisation: cytosol
Source tissue: kidney
Subunits: x * 47700, MALDI-TOF
Molecular weight: 47700 Da (x * 47700, MALDI-TOF)
pH optimum: 8 (assay at)
Storage: -20°C, 50 mM Tris-HCl, pH 8.0, 2 years, no significant decrease in activity

Fernandez, M.; van Doesburg, W.; Rutten, G.A.; Marugg, J.D.; Alting, A.C.; van Kranenburg, R.; Kuipers, O.P. Molecular and functional analyses of the metC gene of Lactococcus lactis, encoding cystathionine beta-lyase (2000), Appl. Environ. Microbiol., 66, 42-48.
Organisms: Lactococcus lactis
Protein: metC (A2RM21) (strain MG1363 and strain B78)
Natural substrates and products: with methionine as substrate the enzyme produces volatile sulfur compounds which are important for flavor formation in Gouda cheese
Substrates and products: cystathionine + H2O -> L-homocysteine + NH3 + pyruvate; enzyme also is able to catalyze an alpha,gamma-elimination
Cloning: from strain MG1363 and from strain B78
Names used: CBL

Gul Altuntas, T.; Kharasch, E.D. Biotransformation of L-cysteine S-conjugates and N-acetyl-L-cysteine S-conjugates of the sevoflurane degradation product fluoromethyl-2,2-difluoro-1-(trifluoromethyl)vinyl ether (compound A) in human kidney in vitro: interindividual variability in N-acetylation, N-deacetylation, and beta-lyase-catalyzed metabolism (2002), Drug Metab. Dispos., 30, 148-154.
Organisms: Homo sapiens
Substrates and products: S-[2-(fluoromethoxy)-1,1,3,3,3-pentafluoropropyl]-L-cysteine -> pyruvate + ?; S-[2-(fluoromethoxy)-1,3,3,3-tetrafluoropropyl]-L-cysteine -> pyruvate + ?
Localisation: cytosol; microsome
Source tissue: kidney
Application: medicine (considerable interindividual variability in enzyme catalyzed step of degradation of the anesthetic sevoflurane)

Wakabayashi, H.; Wakabayashi, M.; Eisenreich, W.; Engel, K.H. Stereoselectivity of the beta-lyase-catalyzed cleavage of S-cysteine conjugates of pulegone (2002), Eur. Food Res. Technol., 215, 287-292.
Organisms: Eubacterium limosum
Substrates and products: 8-S-cysteinyl-p-menthan-3-one -> 8-mercapto-p-menthan-3-one

Adcock, H.J.; Brophy, P.M.; Teesdale-Spittle, P.H.; Buckberry, L.D. Cysteine conjugate beta-lyase activity in three species of parasitic helminth (1999), Int. J. Parasitol., 29, 543-548.
Organisms: Heligmosomoides polygyrus, Moniezia expansa, Necator americanus
Substrates and products: L-alanine -> ? (transaminase activity) [Moniezia expansa, Necator americanus]; L-aspartate -> ? (transaminase activity) [Moniezia expansa, Necator americanus]; enzyme shows transaminase activity against L-aspartate and L-alanine [Heligmosomoides polygyrus]; S-(E-1,2-Dichlorovinyl)-L-cysteine -> ? [Moniezia expansa, Heligmosomoides polygyrus, Necator americanus]; S-(p-bromophenyl)-L-cysteine -> ? [Heligmosomoides polygyrus]

Adcock, H.J.; Brophy, P.M.; Teesdale-Spittle, P.H.; Buckberry, L.D. Purification and characterisation of a novel cysteine conjugate beta-lyase from the tapeworm Moniezia expansa (2000), Int. J. Parasitol., 30, 567-571.
Organisms: Monieza expansa
Protein: tapeworm
Substrates and products: alpha-keto-gamma-methiobutyric acid + L-aspartate -> ? (transamination reaction); S-(1,1,2-trichlorovinyl)-L-cysteine -> ?; S-(E-1,2-Dichlorovinyl)-L-cysteine -> ?
Specific activity: 0.037 µmol/min/mg
Localisation: cytosol; mitochondrion
Subunits: monomer (1 * 65000-70000, SDS-PAGE)
Molecular weight: 72000 Da (gel filtration)
pH optimum: 8.6
Temperature optimum: 37 °C
Thermal stability: 67 °C (5 min, complete loss of activity)
Storage: -20°C, partially purified enzyme, 4 weeks, no loss of activity; 4°C, partially purified enzyme ,1 week, 41% loss of activity

Ramirez, E.C.; Whitaker, J.R. Biochemical characterization of cystine lyase from broccoli (Brassica oleracea var. italica) (1999), J. Agric. Food Chem., 47, 2218-2225.
Organisms: Brassica oleracea
Protein: var. italica
Natural substrates and products: the enzyme is responsible for off-aroma deterioration in fresh unblanched broccoli
Substrates and products: cystathionine + H2O -> L-homocysteine + NH3 + pyruvate (1-4% of the activity with L-cysteine, depending on assay method); D-cystine + H2O -> ? (2% of the activity with L-cystine); L-cysteine S-sulfate + H2O -> ? (11% of the activity with L-cystine); L-cystine + H2O -> L-thiocysteine + pyruvate + NH3; L-djenkolic acid + H2O -> ? (18-24% of the activity with L-cystine, depending on assay method); S-ethyl-L-cysteine + H2O -> ? (18% of the activity with L-cystine); S-ethyl-L-cysteine sulfoxide + H2O -> ? (71% of the activity with L-cystine); S-methyl-L-cysteine + H2O -> ? (13-29% of the activity with L-cystine, depending on assay method); S-propyl-L-cysteine + H2O -> ? (29% of the activity with L-cystine)
Cofactors: pyridoxal 5'-phosphate (contains 2 mol per mol of enzyme)
Inhibitors (-): DL-homocysteine (12.5 mM, 70% inhibition, competitive inhibitor); hydroxylamine (12.5 mM, 97% inhibition); L-cysteine (12 mM, 65% inhibition after 5 min, 1 mM, 29% inhibition after 10 min, linear noncompetitive inhibitor); NEM (1.25 mM, about 45% inhibition); pyridoxal (12.5 mM, in presence of 12 mM L-cystine 12% inhibition, in presence of 1 mM L-cystine 37% inhibition); pyruvate (12.5 mM, 25% inhibition); Sodium cyanide (12.5 mM, 95% inhibition)
Ki: 1.5 mM for DL-homocysteine; 5 mM for L-cysteine
KM: 0.0812 mM for L-cystine
Specific activity: 7.69 µmol/min/mg
Post-translational modification: glycoprotein (carbohydrate content of 3%)
Subunits: dimer (2 * 48000, SDS-PAGE)
Molecular weight: 48000 Da (2 * 48000, SDS-PAGE); 100000 Da (gel filtration)
pH optimum: 9.1
pH range: 8.4-9.9 (pH 8.4: about 55% of maximal activity, pH 9.9: about 30% of maximal activity)
Temperature optimum: 35 °C
Thermal stability: 45 °C (10 min, completely stable up to); 50 °C (10 min, 20% loss of activity); 60 °C (10 min, 75% loss of actrivity)

Wakabayashi, H.; Wakabayashi, M.; Eisenreich, W.; Engel, K.H. Stereochemical course of the generation of 3-mercaptohexanal and 3-mercaptohexanol by beta-lyase-catalyzed cleavage of cysteine conjugates (2004), J. Agric. Food Chem., 52, 110-116.
Organisms: Escherichia coli, Eubacterium limosum
Substrates and products: 2-(2-(S)-L-cysteinylpentyl)-1,3-thiazolidine-4-carboxylic acid -> 3-mercaptohexanal + ? [Escherichia coli]; 3-cysteinylhexanol -> 3-mercaptohexanal + ? (product: R-configuration of product preferred) [Eubacterium limosum]; 3-cysteinylhexanol -> 3-mercaptohexanal + ? (product: S-configuration of product preferred) [Escherichia coli]; 3-S-(N-acetyl-L-cysteinyl)-hexanal -> 3-mercaptohexanal + ? (product: R-configuration of product preferred) [Eubacterium limosum]; 3-S-(N-acetyl-L-cysteinyl)-hexanal -> 3-mercaptohexanal + ? (product: S-configuration of product preferred) [Escherichia coli]; 3-S-L-cysteinylhexanal -> 3-mercaptohexanal + ? [Escherichia coli, Eubacterium limosum]; stereochemical ananlyses of product [Escherichia coli, Eubacterium limosum]

Jones, P.R.; Manabe, T.; Awazuhara, M.; Saito, K. A new member of plant CS-lyases. A cystine lyase from Arabidopsis thaliana (2003), J. Biol. Chem., 278, 10291-10296.
Organisms: Arabidopsis thaliana, Brassica oleracea
Protein: Q84UD0 [Brassica oleracea]
Substrates and products: L-cystine + H2O -> L-thiocysteine + pyruvate + NH3 [Arabidopsis thaliana, Brassica oleracea]
KM: 2.32 mM for L-cystine [Arabidopsis thaliana]
Subunits: x * 47200, calculation from nucleotide sequence [Brassica oleracea]
Molecular weight: 47200 Da (x * 47200, calculation from nucleotide sequence) [Brassica oleracea]
pI: 8.3 (calculation from nucleotide sequence) [Brassica oleracea]
Cloning: expression in Escherichia coli [Arabidopsis thaliana, Brassica oleracea]

Kaiser, J.T.; Bruno, S.; Clausen, T.; Huber, R.; Schiaretti, F.; Mozzarelli, A.; Kessler, D. Snapshots of the cystine lyase C-DES during catalysis. Studies in solution and in the crystalline state (2003), J. Biol. Chem., 278, 357-365.
Organisms: Synechocystis sp.
Substrates and products: the catalytic mechanism is proposed involving interactions between cystine and active site residues Arg360, Arg369, and Trp251. These residues reorient during beta-elimination reaction, leading to the formation of a hydrophobic pocket that stabilizes the enolimine tautomer of the aminoacrylate and the cysteine persulfide product
Cofactors: pyridoxal 5'-phosphate (enzyme is dependent on)
Variants: K223A (inactive mutant enzyme)
Purification: cocrystallization of wild-type enzyme and mutant enzyme K223A with cystine and cysteine
Names used: C-DES; cystine lyase

Zhang, L.; Hanigan, M.H. Role of cysteine S-conjugate beta-lyase in the metabolism of cisplatin (2003), J. Pharmacol. Exp. Ther., 306, 988-994.
Organisms: Homo sapiens
Protein: recombinant enzyme expressed in LLC-PK1 cells
Natural substrates and products: cisplatin is bioactivated by the enzyme, renal toxicity of cisplatin results from enzyme activity, in contrast, carboplatin is not bioactivated
Localisation: cytosol
Source tissue: kidney
Application: medicine (renal toxicity of cisplatin is dependent on enzyme activity)

Aubel, D.; Germond, J.E.; Gilbert, C.; Atlan, D. Isolation of the patC gene encoding the cystathionine beta-lyase of Lactobacillus delbrueckii subsp. bulgaricus and molecular analysis of inter-strain variability in enzyme biosynthesis (2002), Microbiology, 148, 2029-2036.
Organisms: Lactobacillus delbrueckii
Protein: subsp. bulgaricus
Cloning: expression in Escherichia coli. Overexpression of the enzyme complements the methionine auxotrophy of an Escherichia coli metC mutant
Names used: CBL

Chang, Z.; Vining, L.C. Biosynthesis of sulfur-containing amino acids in Streptomyces venezuelae ISP5230: roles for cystathionine beta-synthase and transsulfuration (2002), Microbiology, 148, 2135-2147.
Organisms: Streptomyces venezuelae, Streptomyces venezuelae ISP5230
Protein: CbsSV (Q9EYM7) [Streptomyces venezuelae, Streptomyces venezuelae ISP5230]
Natural substrates and products: the enzyme is involved in generation of sulfur-containing amino acids in streptomycete [Streptomyces venezuelae, Streptomyces venezuelae ISP5230]
Source tissue: mycelium [Streptomyces venezuelae]
Names used: CBS [Streptomyces venezuelae]

Maimann, S.; Wagner, C.; Kreft, O.; Zeh, M.; Willmitzer, L.; Hofgen, R.; Hesse, H. Transgenic potato plants reveal the indispensable role of cystathionine beta-lyase in plant growth and development (2000), Plant J., 23, 747-758.
Organisms: Solanum tuberosum
Protein: CbL (Q9MT31) (L. cv. Desiree)
Natural substrates and products: the enzyme plays a central role in methionine biosynthesis
Source tissue: leaf
Cloning: expression in Escherichia coli
Names used: CBL

Breitinger, U.; Clausen, T.; Ehlert, S.; Huber, R.; Laber, B.; Schmidt, F.; Pohl, E.; Messerschmidt, A. The three-dimensional structure of cystathionine beta-lyase from Arabidopsis and its substrate specificity (2001), Plant Physiol., 126, 631-642.
Organisms: Arabidopsis thaliana
Protein: At3g57050 (P53780)
Natural substrates and products: the enzyme catalyzes the penultimate step in de novo biosynthesis of Met in microbes and plants
Cofactors: pyridoxal 5'-phosphate (dependent on)
Application: agriculture (the absence of the enzyme in higher organisms makes it an important target for the development of antibiotics and herbicides); medicine (the absence of the enzyme in higher organisms makes it an important target for the development of antibiotics and herbicides)
Names used: CBL

Clausen, T.; Kaiser, J.T.; Steegborn, C.; Huber, R.; Kessler, D. Crystal structure of the cystine C-S lyase from Synechocystis: stabilization of cysteine persulfide for FeS cluster biosynthesis (2000), Proc. Natl. Acad. Sci. USA, 97, 3856-3861.
Organisms: Synechocystis sp.
Crystal structure: sitting drop vapor diffusion method. Crystal structure of the lyase and of a complex with the reaction products of cystine cleavage at 1.8 A and 1.55 A resolution
Names used: cystine C-S lyase

Cooper, A.J.; Pinto, J.T. Cysteine S-conjugate beta-lyases (2006), Amino Acids, 30, 1-15.
Organisms: Rattus norvegicus
Natural substrates and products: RS-CH2-CH(NH3+)COO- + H2O => RSH + NH3 + pyruvate
Substrates and products: S-(1,1,2,2-tetrafluoroethyl)-L-cysteine + H2O => NH3 + pyruvate + 1,1,2,2-tetrafluoroethanethiol; S-(1,2-dichlorovinyl)-L-cysteine + H2O => NH3 + pyruvate + 1,2-dichloroethylenethiol; S-allyl-L-cysteine + H2O => NH3 + pyruvate + prop-2-ene-1-thiol; S-allylmercapto-L-cysteine + H2O => NH3 + pyruvate + allyl hydrodisulfide; S-methylmercapto-L-cysteine + H2O => NH3 + pyruvate + methanethiol; S-penta-1,3-dienylmercapto-L-cysteine + H2O => NH3 + pyruvate + penta-1,3-dien-1-yl hydrodisulfide; S-propylmercapto-L-cysteine + H2O => NH3 + pyruvate + propyl hydrodisulfide; Te-phenyl-L-tellurocysteine + H2O => NH3 + pyruvate + phenyltelluride
Cofactors: pyridoxal 5'-phosphate
Specific activity: approximately between 0.6 and 6.4 with S-(1,2-dichlorovinyl)-L-cysteine or S-(1,1,2,2-tetrafluoroethyl)-L-cysteine as substrate
Localisation: cytosol
Source tissue: kidney; liver
Application: medicine (possible beneficial or useful consequences of cysteine S-conjugate beta-lyase activity include targeting of prodrugs. They can unmask suitably designed prodrugs in target tumors/tissues. Other favorable beta-lyase reactions are associated with activation of S-cysteine conjugates derived from allium foods into reactive persulfide or sulfane sulfur progenitors. Allium-derived S-allylcysteinyl constituents are effective inhibitors of the cancer process. Thus the study of the biochemistry of allium-derived cysteine S-conjugates may lead to new avenues for cancer treatment)
Names used: cysteine S-conjugate beta-lyase; glutamine transaminase K; GTK